ethanethiol (cpd22693) in ModelSEED biochemistry

formula C2H6S, charge 0, mass 62.0; SMILES CCS; InChIKey DNJIEGIFACGWOD-UHFFFAOYSA-N

Synonyms: 1-ethanethiol; 1-mercaptoethane; Aethanethiol; Aethylmercaptan; etantiolo; ethyl hydrosulfide; ethyl mercaptan; ethyl sulfhydrate

MetaCyc CPD-10467; ChEBI 46511

Formed in:
- H2O + 3-(Ethylthio)alanine <=> NH3 + Pyruvate + ethanethiol (rxn40895, EC 4.4.1.13)
- 3-(Ethylthio)alanine <=> Dehydroalanine + ethanethiol (rxn46357)
Consumed in:
- O-Acetyl-L-serine + ethanethiol => Acetate + H+ + 3-(Ethylthio)alanine (rxn43196)